Pathway figure: Winter Temperature and UV Are Tightly Linked to Genetic Changes in the p53 Tumor Suppressor Pathway in Eastern Asia
Paper: Winter Temperature and UV Are Tightly Linked to Genetic Changes in the p53 Tumor Suppressor Pathway in Eastern Asia. Hong Shi, et al. Am J Hum Genet. 2009 Apr 10;84(4):534-541. PMC2667983, F4
Text mining of the figure suggests these Homo sapiens genes: TIGAR, SCO2, LIF, MDM2

Caption: The Proposed Mechanism of Selection by Environmental Stresses on the Polymorphisms of p53 Codon 72 and MDM2 SNP309The polymorphisms p53 codon 72 and MDM2 SNP309 are under selective pressure from the environmental stresses of winter temperature and UV radiation, respectively. The polymorphisms have an important impact upon the p53 pathway and help maintain efficient regulation under stressful conditions.(A) In response to prolonged, cold temperatures, the p53 Arg72 allele is selected. This produces a more active form of p53, which increases the activation of genes such as LIF, SCO2, and TIGAR. p53 Arg72 may, therefore, be more efficient in regulating processes such as metabolism and embryo implantation, which would result in higher fitness levels.(B) In contrast, the MDM2 SNP309 polymorphism is selected in areas with low UV radiation exposure. Migration of the Chinese populations northwards to areas with lower UV exposure would require less p53 in order to prevent any adverse effects of p53 hyperactivity, such as embryonic death. The MDM2 SNP309 G/G allele, which produces higher levels of Mdm2, is selected to counteract the high p53 levels, thereby conferring a selective advantage to these populations. This would prevent an overactive p53 pathway, while still enabling p53 to function as a tumor suppressor.
